References for The Pyridine-2,6-bis-Carboxamide Anion Transporter (PbC-AT) Family (TC 2.B.79)
============================================================

Davis, J.T., P.A. Gale, and R. Quesada. (2020). Advances in anion transport and supramolecular medicinal chemistry. Chem Soc Rev. [Epub: Ahead of Print]